Organism: Saccharomyces cerevisiae S288C
EC: 2.7.7.15
Location: Membrane.
General function: Involved in catalytic activity
Specific function: CTP + choline phosphate = diphosphate + CDP- choline

Reactions:
Phosphorylcholine + Cytidine triphosphate + hydron => Citicoline + Pyrophosphate
Phosphorylcholine + hydron + Cytidine triphosphate => Pyrophosphate + Citicoline

Pathways:
Choline metabolism (PW002494); Glycerophospholipid metabolism (PW002493); Lysolipid incorporation into ER (PW002532); Lysolipid incorporation into ER PC(10:0/10:0) (PW002780); Lysolipid incorporation into ER PC(14:0/14:0) (PW002783); Glycerophospholipid metabolism (ec00564)

Metabolites:
Citicoline; Phosphorylcholine; Pyrophosphate; Cytidine triphosphate; hydron

Gene Ontology:
Function: catalytic activity; transferase activity; transferase activity, transferring phosphorus-containing groups; nucleotidyltransferase activity
Process: metabolic process; biosynthetic process

References:
PMID 2826147, PMID 8904340, PMID 9169869, PMID 17322287, PMID 14562106, PMID 15665377, PMID 17287358, PMID 17563356, PMID 18407956

Protein: Choline-phosphate cytidylyltransferase (PCT1, YGR202C, UniProt P13259); also called CTP:phosphocholine cytidylyltransferase, CCT, CT, Phosphorylcholine transferase